Hypoxia stimulates TGFB activity and downstream Fbln5 expression in PDA
Hypoxia and Transforming Growth Factor β Cooperate to Induce Fibulin-5 Expression in Pancreatic Cancer. Mary Topalovski, et al. J Biol Chem. 2016 Oct 14;291(42):22244-22252. PMC5064003, F6

Hypoxia stimulates TGF-β activity and downstream Fbln5 expression in PDA. We propose a model in which hypoxia stimulates TGF-β signaling and induces Fbln5 expression via a PI3K/AKT-dependent mechanism in fibroblasts. We stimulated hypoxia in vitro by incubating cells in a hypoxic chamber or through chemically stabilizing Hif-1α with CoCl2, which enhanced Fbln5 expression. Anti-VEGF therapy by mcr84 augmented hypoxia in PDA tumors, which also increased Fbln5 levels. Blocking TGF-β signaling in vitro (LY2152799 and SB431542) and in vivo (LY2152799 and 2G8) reduced Fbln5 expression. Moreover, hypoxia-induced Fbln5 requires TGF-β activity, as inhibition of TGFβ-R1 under hypoxic conditions also mitigated Fbln5 expression. Finally, inhibition of the PI3K/AKT pathway (LY294002, AKT1/2 KI, and BKM120) blocked hypoxia- and TGF-β-induced Fbln5 expression. As reported previously (), the expression of functional Fbln5 in genetically engineered mouse models of PDA results in increased tumor growth and decreased survival.

Candidate Homo sapiens genes, from OCR of the figure and alias matching: PIK3CG, AKT2, TGFB2, PIK3R4, TGFB1, FBLN5, PIK3CD, PIK3R5, TGFB3, PIK3R3, PIK3CA, AKT3, AKT1, PIK3CB, PIK3R6
